Organism: Homo sapiens
Source: Almen2009, classes

Members (5):
- CATSPER1, CATSPER3, CATSPER4, TPCN1, TPCN2

Category: Channels;Voltage_gated_ion_channels;catSper-Two-P